Congo Red
Homo sapiens, Comparative Toxicogenomics Database, MeSH D003224

Congo Red binds to protein:
- APP (PMID 17406451)

Effects on cell and tissue processes:
- Congo Red inhibits the reaction [[Isoflurane co-treated with APP protein] results in increased apoptotic process], in Neuroglia, Cell Line, Tumor (PMID 17234824)
- Congo Red inhibits the reaction [Staurosporine results in increased apoptotic process], in Neuroglia, Cell Line, Tumor (PMID 17234824)
